Pathway figure: An autocatalytic cycle assimilating ribose-5-phosphate using the pentose phosphate pathway
Paper: Design principles of autocatalytic cycles constrain enzyme kinetics and force low substrate saturation at flux branch points. Uri Barenholz, et al. eLife. 2017;6:e20667. PMC5333975, F2

Caption: This cycle contains a direct input reaction (rpi, dashed line) allowing the cycle to operate with broader sets of kinetic parameters than cycles missing this feature. A knockout strain where rpi is eliminated, does not grow under ribose despite having the theoretical ability to do so.DOI: http://dx.doi.org/10.7554/eLife.20667.005
